Transcription factor: MAF (MAF bZIP transcription factor)
Species: Homo sapiens
Database: TRRUST v2
Content: regulatory links found by sentence-based text mining and checked by hand

Activated targets (3):
- MMP13 (matrix metallopeptidase 13): PMID 20067416
- ITGB7 (integrin subunit beta 7): PMID 17490615
- IL4 (interleukin 4): PMID 11956291, 16498264

Targets, direction not stated (3):
- CCND2 (cyclin D2): PMID 15755896
- GCLC (glutamate-cysteine ligase catalytic subunit): PMID 16054171
- IL5 (interleukin 5): PMID 16498264
